(2E)-decenoyl-CoA + oxaloacetate + H(+) = (4-octa-1-enyl-2,5-dioxo-2,5-dihydro-3-furanyl)acetate + CoA + H2O
Rhea reaction RHEA:77623

Left side:
- (2E)-decenoyl-CoA [trans-dec-2-enoyl-CoA(4−)]: CHEBI:61406; formula C31H48N7O17P3S, charge -4; SMILES CCCCCCC/C=C/C(=O)SCCNC(=O)CCNC(=O)[C@H](O)C(C)(C)COP(=O)([O-])OP(=O)([O-])OC[C@H]1O[C@@H](n2cnc3c(N)ncnc32)[C@H](O)[C@@H]1OP(=O)([O-])[O-]
- oxaloacetate [oxaloacetate(2−)]: CHEBI:16452; formula C4H2O5, charge -2; SMILES O=C([O-])CC(=O)C(=O)[O-]
- H(+) [hydron]: CHEBI:15378; formula H, charge 1; SMILES [H+]
Right side:
- (4-octa-1-enyl-2,5-dioxo-2,5-dihydro-3-furanyl)acetate: CHEBI:197421; formula C14H17O5, charge -1; SMILES CCCCCC/C=C/C1=C(CC(=O)[O-])C(=O)OC1=O
- CoA [coenzyme A(4−)]: CHEBI:57287; formula C21H32N7O16P3S, charge -4; SMILES CC(C)(COP(=O)([O-])OP(=O)([O-])OC[C@H]1O[C@@H](n2cnc3c(N)ncnc32)[C@H](O)[C@@H]1OP(=O)([O-])[O-])[C@@H](O)C(=O)NCCC(=O)NCCS
- H2O [water]: CHEBI:15377; formula H2O, charge 0; SMILES O
Reaction SMILES (left to right): CCCCCCC/C=C/C(=O)SCCNC(=O)CCNC(=O)[C@H](O)C(C)(C)COP(=O)([O-])OP(=O)([O-])OC[C@H]1O[C@@H](N2C=NC3=C(N)N=CN=C32)[C@H](O)[C@@H]1OP(=O)([O-])[O-].O=C([O-])CC(=O)C(=O)[O-].[H+]>>CCCCCC/C=C/C1=C(CC(=O)[O-])C(=O)OC1=O.CC(C)(COP(=O)([O-])OP(=O)([O-])OC[C@H]1O[C@@H](N2C=NC3=C2N=CN=C3N)[C@H](O)[C@@H]1OP(=O)([O-])[O-])[C@@H](O)C(=O)NCCC(=O)NCCS.[H]O[H]
Status: approved, chemically balanced.

Literature: PMID:26558485
